C1b-C2a:O1a-*:C1b-C2b; C1b-C2b:*-*:C1b+C1b-C1b+C2a
KEGG reaction class RC01909 (atom-type changes at the reaction centre, the different atoms and the matched atoms)

## Substrate-product pairs
  Vinylacetyl-CoA / 4-Hydroxybutyryl-CoA

## Reactions
  4-Hydroxybutyryl-CoA <=> Vinylacetyl-CoA + H2O (R05337)
